# FANCF
Organism: Homo sapiens
Identifier: Q9NPI8
Protein name: Fanconi anemia group F protein

Regulation collected from pathway and interaction resources:
FANCG (Fanconi anemia group G protein) activates FANCF [Cui2007, HINT, HPRD, IntAct, Lit-BM-17, MPPI, SPIKE, Wang; PMID 11063725, 11157805, 12649160, 15262960, 16621732, 27986371, 33686268, 16720839, 17082180, 18212739, 20450923, 17145710]
FANCL (E3 ubiquitin-protein ligase FANCL) activates FANCF [HINT, Wang; PMID 27986371, 33686268]
FANCM (Fanconi anemia group M protein) activates FANCF [HINT, SIGNOR, Wang; PMID 17289582, 20064461]
MARK3 (MAP/microtubule affinity-regulating kinase 3) acts on FANCF [HPRD, PhosphoPoint, SPIKE; PMID 16169070]
Signalling regulators without a cited paper, each activates FANCF: ATR, CHEK1, FAAP100, FAAP24, FANCB, FANCD2, FANCI [Wang]; CASP10 [Cui2007, Wang]
Signalling regulators without a cited paper, each inhibits FANCF: FAP [Cui2007, Wang]
hsa-miR-30c targets the mRNA of FANCF [miRTarBase; PMID 31511498]
Binding partners, no direction known: FADD [Cui2007, Wang]; FANCA [HINT, HPRD, Lit-BM-17, SPIKE, Wang; PMID 11063725, 12649160, 15262960, 27986371, 11750104, 12444097, 12724401, 12973351, 15082718, 16116422, 16720839, 17082180, 17396147, 18550849, 20064461, 20347428, 21109493, 22343915, 22705371, 17145710]; FANCC [HINT, HPRD, Wang; PMID 11063725, 27986371, 33686268]; FANCE [Cui2007, HINT, Lit-BM-17, SPIKE, Wang; PMID 12093742, 15262960, 16127171, 27986371, 17082180, 20064461, 26277624, 17145710]; FAS [Cui2007, Wang]; HES1 [HPRD, Lit-BM-17, Wang; PMID 18550849]; OLFM2 [HPRD, SPIKE; PMID 16169070]

Intercellular roles and location: intracellular